MIR561 (Homo sapiens): relations recorded in Comparative Toxicogenomics Database

MIR561 is affected by 2,3,7,8-tetrachlorodibenzodioxine [PMID 30096437]; methamidophos [PMID 30602960].